Cloperastine fendizoate (JP18)
KEGG drug D01569
Also called: Hustazol (TN)

Properties:
  Formula: C20H24ClNO. C20H14O4
  Exact mass: 647.2439
  Mol weight: 648.18

Efficacy:
  Antitussive

Classification:
  Anatomical Therapeutic Chemical (ATC) classification > R RESPIRATORY SYSTEM > R05 COUGH AND COLD PREPARATIONS > R05D COUGH SUPPRESSANTS, EXCL. COMBINATIONS WITH EXPECTORANTS > R05DB Other cough suppressants > R05DB21 Cloperastine
  Therapeutic category of drugs in Japan > 2  Agents affecting individual organs > 22  Respiratory organ agents > 222  Antitussives > 2229  Others
  Risk category of Japanese OTC drugs > Second-class OTC drugs > Inorganic and organic chemicals > Cloperastine
  Drugs listed in the Japanese Pharmacopoeia > Chemicals

Comment:
  Diphenhydramine derivative
  Therapeutic category: 2229
  ATC code: R05DB21
  Chemical structure group: DG01091
  Product (DG01091): D01569<JP> D01609<JP>

Cross-references:
  CAS: 85187-37-7
  PubChem: 7848632
  LigandBox: D01569
  NIKKAJI: J312.035J
